Reaction: NAD+ + Octanoyl-[acp] <-> NADH + H+ + trans-Oct-2-enoyl-[acp] (SABIO-RK)
Pathways: Fatty acid biosynthesis; Fatty acid metabolism; Metabolic pathways
KEGG Reaction: R04958

Spinacia oleracea: enoyl-[acyl-carrier-protein] reductase (NADH) (EC 1.3.1.9). Source: Purification and characterizations of beta-Ketoacyl-[acyl-carrier-protein] reductase, beta-hydroxyacyl-[acyl-carrier-protein] dehydrase, and enoyl-[acyl-carrier-protein] reductase from Spinacia oleracea leaves (PMID 6756317).
  - NADH + trans-Oct-2-enoyl-[acp] + H+ => Octanoyl-[acp] + NAD+; tissue leaf; 25 °C; Km(trans-Oct-2-enoyl-[acp]) 1.8e-06 M, concentration(NADH) 0.0002 M, concentration(unknown compound) 0.00025 mg/ml, Vmax 0.001235 mol s^-1 g^-1, concentration(trans-Oct-2-enoyl-[acp]) 0 to 1.2e-05 M